GATA2
Organism: Homo sapiens
Identifier: P23769
Protein name: Endothelial transcription factor GATA-2

Regulation collected from pathway and interaction resources:
1. AKT1 (RAC-alpha serine/threonine-protein kinase) inhibits GATA2 [HPRD, HPRD-phos, InnateDB, PhosphoPoint, PhosphoSite, SIGNOR, Sparser, iPTMnet; PMID 15837948, 27053161]
2. MAPK14 (Mitogen-activated protein kinase 14) activates GATA2 [PhosphoSite, SIGNOR; PMID 25056917, 27545880]
3. CDK1 (Cyclin-dependent kinase 1) inhibits GATA2 [PhosphoSite, SIGNOR, iPTMnet; PMID 25670854]
4. CUL1+FBXW7+SKP1 complex inhibits GATA2 [SIGNOR; PMID 25670854]
5. FBXW7 (F-box/WD repeat-containing protein 7) inhibits GATA2 [SIGNOR; PMID 25670854]
6. HRAS (GTPase HRas) acts on GATA2 [SIGNOR; PMID 25056917]
7. MAPK1 (Mitogen-activated protein kinase 1) activates GATA2 [HPRD, PhosphoPoint, SPIKE, Wang; PMID 7876160]
8. RAD21 (Double-strand-break repair protein rad21 homolog) inhibits GATA2 [SIGNOR; PMID 26607380]
9. THRA (Thyroid hormone receptor alpha) inhibits GATA2 [SIGNOR; PMID 29407449]
10. THRB (Thyroid hormone receptor beta) inhibits GATA2 [SIGNOR; PMID 29407449]
11. ZC3H12A (Endoribonuclease ZC3H12A) activates GATA2 [SIGNOR; PMID 30842549]
12. Signalling regulators without a cited paper, each activates GATA2: IL3 [Wang]
13. GATA1 (Erythroid transcription factor) represses transcription of GATA2 [ExTRI, GEREDB, NTNU.Curated, SIGNOR; PMID 12432220, 14695898, 19114560, 20670937, 21853041]
14. GATA2 (Endothelial transcription factor GATA-2) induces transcription of GATA2 [ENCODE-proximal, ExTRI, NTNU.Curated, PAZAR, SIGNOR, DoRothEA confidence D; PMID 20216212, 27545880]
15. NOTCH1 (Neurogenic locus notch homolog protein 1) induces transcription of GATA2 [TFactS; PMID 11719365, 15689374]
16. SPI1 (Transcription factor PU.1) represses transcription of GATA2 [ExTRI, GEREDB, NTNU.Curated, SIGNOR; PMID 10411939, 12433372]
17. ZFPM1 (Zinc finger protein ZFPM1) represses transcription of GATA2 [ExTRI, NTNU.Curated, SIGNOR; PMID 14695898, 21853041]
18. EGR1 (Early growth response protein 1) regulates transcription of GATA2 [PAZAR, ReMap, DoRothEA confidence B; PMID 20690147]
19. ERF (ETS domain-containing transcription factor ERF) induces transcription of GATA2 [ExTRI, NTNU.Curated; PMID 8972903]
20. ERG (Transcriptional regulator ERG) induces transcription of GATA2 [NTNU.Curated; PMID 21245161]
21. ETS1 (Protein C-ets-1) induces transcription of GATA2 [ExTRI, NTNU.Curated, ReMap, DoRothEA confidence D; PMID 16294212]
22. HDAC3 (Histone deacetylase 3) represses transcription of GATA2 [TRRUST; PMID 11567998]
23. HES1 (Transcription factor HES-1) represses transcription of GATA2 [ExTRI, NTNU.Curated; PMID 23267012]
24. IKZF1 (DNA-binding protein Ikaros) induces transcription of GATA2 [ExTRI, NTNU.Curated; PMID 19114560]
25. MECOM (Histone-lysine N-methyltransferase MECOM) induces transcription of GATA2 [ExTRI, NTNU.Curated, SIGNOR; PMID 15889140]
26. NANOG (Homeobox protein NANOG) represses transcription of GATA2 [SIGNOR, TRRUST, DoRothEA confidence D; PMID 15983365]
27. POU2F1 (POU domain, class 2, transcription factor 1) induces transcription of GATA2 [ExTRI, NTNU.Curated; PMID 16061939]
28. SRF (Serum response factor) induces transcription of GATA2 [ExTRI, NTNU.Curated; PMID 21699982]
29. Transcription factors without a cited paper, each regulates transcription of GATA2: MYB [HOCOMOCO, JASPAR, RegNetwork, TRED, DoRothEA confidence C]
30. hsa-miR-27a targets the mRNA of GATA2 [miRTarBase; PMID 23322776]
31. hsa-miR-675 targets the mRNA of GATA2 [miRTarBase; PMID 33513878]
32. Small molecules without a cited paper, each acts on GATA2: 2723601, 387447, 9444 [CancerDrugsDB]
33. Phosphorylation at Thr176 by CDK1 [PhosphoSite, SIGNOR; PMID 25670854]
34. Ubiquitination at Thr176 by FBXW7 [SIGNOR; PMID 25670854]
35. Phosphorylation at Ser192 by HRAS [SIGNOR; PMID 25056917]; MAPK14 [PhosphoSite]
36. Phosphorylation at Ser401 by AKT1 [HPRD, KEA, PhosphoSite, SIGNOR, Sparser; PMID 15837948, 27053161]
37. Binding partners, no direction known: HDAC3 [HPRD, SPIKE; PMID 11567998, 16189514]; HHEX [HPRD, SPIKE; PMID 15016828]; PML [HPRD, Lit-BM-17, SPIKE; PMID 10938104, 16189514]; POU1F1 [HINT, HPRD; PMID 10367888, 16396960]; RARA [HPRD, SPIKE; PMID 15254248, 16713569]; SMAD4 [InnateDB, IntAct, Lit-BM-17; PMID 20211142, 21988832, 35512704]; TRIM23 [InnateDB, IntAct; PMID 25416956, 31515488]; ZBTB16 [HPRD, SPIKE; PMID 11964310, 16189514]; ZFPM1 [BioGRID, HPRD; PMID 12483298]

Intercellular roles and location: intracellular
SIGNOR pathways: Adipogenesis; Thyroid Hormone Metabolism
NetPath pathways: Interleukin-3 (IL-3)